# LexA - Rhizobiales

Organism: Rhizobiales
Source: RegPrecise 3
Regulator type: Transcription factor
Regulation mode: repressor
Genomes: Mesorhizobium loti MAFF303099 (14 genes); Rhizobium sp. NGR234 (18 genes); Brucella melitensis 16M (16 genes); Xanthobacter autotrophicus Py2 (14 genes); Agrobacterium tumefaciens str. C58 (Cereon) (25 genes); Rhizobium leguminosarum bv. viciae 3841 (22 genes); Bradyrhizobium japonicum USDA 110 (15 genes); Rhodopseudomonas palustris CGA009 (17 genes); Mesorhizobium sp. BNC1 (19 genes); Sinorhizobium meliloti 1021 (23 genes); Bartonella quintana str. Toulouse (1 genes); Bradyrhizobium sp. BTAi1 (15 genes); Nitrobacter winogradskyi Nb-255 (10 genes); Rhizobium etli CFN 42 (22 genes); Azorhizobium caulinodans ORS 571 (11 genes)
Most common sites: GAACATATTGCGAAC, GTTCTTGATTTGTTC, GTTCATGATTTGTTT, GAACATAACAGGAAC, GTTTCCCTTTTGTAC, GTTTTTGTTTTGTTC

Regulated gene orthologs, most conserved first:
- lexA (SOS-response repressor and protease LexA (EC 3.4.21.88)): 14 of 15 genomes (mlr0626, NGR_c15070, BMEI0840, Xaut_4371, Atu1395, RL2236, blr4826, RPA2903, Meso_1642, SMc01183, BBta_4496, Nwi_1841, RHE_CH01928, AZC_2201)
- uvrA (Excinuclease ABC subunit A): 14 of 15 genomes (mlr0750, NGR_c15570, BMEI0878, Xaut_4315, Atu1513, RL2398, blr4702, RPA2816, Meso_1396, SMc01235, BBta_4379, Nwi_1568, RHE_CH02107, AZC_2887)
- PF04055 (Radical SAM domain protein): 14 of 15 genomes (mll7417, NGR_c04530, BMEI1541, Xaut_1946, Atu0721, RL0931, blr2519, RPA1033, Meso_0704, SMc00866, BBta_2341, Nwi_2600, RHE_CH00869, AZC_0428)
- recA (Recombinase A): 14 of 15 genomes (mlr0030, NGR_c16470, BMEI0787, Xaut_4080, Atu1874, RL2637, bll5755, RPA3851, Meso_1263, SMc00760, BBta_5453, Nwi_1280, RHE_CH02323, AZC_2855)
- ssb (Single-stranded DNA-binding protein): 14 of 15 genomes (mll0743, NGR_c15580, BMEI0880, Xaut_4316, Atu1512, RL2399, bll4698, RPA2814, Meso_1397, SMc01233, BBta_4373, Nwi_1566, RHE_CH02108, AZC_2886)
- imuA (Predicted RecA/RadA recombinase): 14 of 15 genomes (mlr4426, NGR_c31880, BMEI1874, Xaut_3470, Atu5098, RL4699, blr3024, RPA1801, Meso_3807, SMc03790, BBta_2985, Nwi_2257, RHE_PF00150, AZC_3906)
- rmuC (DNA recombination protein RmuC): 13 of 15 genomes (mlr4857, NGR_c00550, BMEII0263, Xaut_3306, Atu0365, RL0428, blr8110, RPA0620, Meso_0418, SMc01102, BBta_7338, RHE_CH00410, AZC_0799)
- imuB (DNA polymerase-like protein PA0670): 13 of 15 genomes (NGR_c31870, BMEI1875, Xaut_3469, Atu5099, RL4698, blr3025, RPA1802, Meso_3808, SMc03789, BBta_2986, Nwi_2256, RHE_PF00151, AZC_3905)
- dnaE2 (DNA polymerase III alpha subunit (EC 2.7.7.7)): 13 of 15 genomes (NGR_c31860, BMEI1876, Xaut_3468, Atu5100, RL4697, blr3026, RPA1803, Meso_3809, SMc03788, BBta_2987, Nwi_2255, RHE_PF00152, AZC_3904)
- yifB (Conserved hypothetical protein): 12 of 15 genomes (NGR_c36840, Xaut_0335, Atu0311, RL0339, bll0661, RPA0318, Meso_3583, SMc00420, BBta_0136, Nwi_0118, RHE_CH00323, AZC_4342)
- ruvC (Crossover junction endodeoxyribonuclease RuvC (EC 3.1.22.4)): 10 of 15 genomes (mll3901, NGR_c27930, BMEI0332, Atu3724, RL3986, blr1535, RPA1099, SMc03967, BBta_6909, RHE_CH03478)
- dinP (DNA polymerase IV (EC 2.7.7.7)): 8 of 15 genomes (mlr0866, NGR_c10750, BMEII0656, Atu1294, RL1725, Meso_1344, SMc01373, RHE_CH01629)
- uvrD2 (ATP-dependent DNA helicase II): 7 of 15 genomes (mlr7946, NGR_b14150, Atu4619, RL0607, RPA2802, SMa2321, RHE_CH00573)
- uvrD (ATP-dependent DNA helicase II): 7 of 15 genomes (mlr1503, NGR_c20770, Atu2057, RL3276, Meso_1988, SMc01461, RHE_CH02819)
- rna (Ribonuclease T2): 7 of 15 genomes (NGR_c21340, RL3334, blr7466, RPA4380, SMc02819, BBta_1732, RHE_CH02874)
- parE (Topoisomerase IV subunit B (EC 5.99.1.-)): 6 of 15 genomes (mlr0901, NGR_c12710, BMEII0676, Xaut_4757, Meso_1015, SMc01018)
- greA (Transcription elongation factor GreA): 6 of 15 genomes (mll2568, BMEI0508, Atu2182, RL3422, Meso_2118, RHE_CH02969)
- dnaE (DNA polymerase III alpha subunit (EC 2.7.7.7)): 6 of 15 genomes (NGR_c10730, Atu1292, RL1723, SMc01375, Nwi_1860, RHE_CH01627)
- uvrB (Excinuclease ABC subunit B): 6 of 15 genomes (NGR_c17500, Atu2001, RL2957, SMc04231, RHE_CH02563, AZC_3127)
- mgpS (ATP-dependent helicase): 6 of 15 genomes (BMEI0275, Atu2753, RL4618, Meso_3376, BQ12130, RHE_CH04022)
- ruvA (Holliday junction DNA helicase RuvA): 6 of 15 genomes (BMEI0333, Atu3723, blr1536, RPA1100, SMc03966, BBta_6908)
- ruvB (Holliday junction DNA helicase RuvB): 6 of 15 genomes (BMEI0334, Atu3722, blr1537, RPA1102, SMc03965, BBta_6906)
- PF01443 (RecD-like DNA helicase Atu2026): 2 of 15 genomes (mll1421, Atu2026)
- radA (DNA repair protein RadA): 2 of 15 genomes (Atu1077, RPA3089)
- xthA (Exodeoxyribonuclease III (EC 3.1.11.2)): 2 of 15 genomes (blr4761, Meso_1686)
- cdd (Cytidine deaminase (EC 3.5.4.5)): 2 of 15 genomes (RPA1101, BBta_6907)

Biological process: SOS response
Effector: DNA damage
Regulator family: LexA
